Reaction: GDP + H(+) + 2-O-(alpha-D-Mannosyl)-1-phosphatidyl-1D-myo-inositol = GDP-alpha-D-mannose + 1-Phosphatidyl-D-myo-inositol
Mass and charge balanced.

The same reaction in each source database:
- KEGG: GDP-mannose + 1-Phosphatidyl-D-myo-inositol <=> GDP + 2-O-(alpha-D-Mannosyl)-1-phosphatidyl-1D-myo-inositol

Names: GDP-alpha-D-mannose:1-phosphatidyl-1D-myo-inositol 2-alpha-D-mannosyltransferase (configuration-retaining); phosphatidyl-myo-inositol alpha-mannosyltransferase
EC numbers: 2.4.1.345 (phosphatidyl-myo-inositol alpha-mannosyltransferase)
Source identifiers: KEGG R11702
MetaNetX MNXR163443
